Signaling pathways and molecular alterations in adrenal Cushing syndrome
Molecular Basis of Primary Aldosteronism and Adrenal Cushing Syndrome. Patricia Vaduva, et al. J Endocr Soc. 2020 Sep 1;4(9):bvaa075. PMC7412855, F1

Signaling pathways and molecular alterations in adrenal Cushing syndrome. Physiologically, adrenocorticotropic hormone (ACTH) binds to a G protein–coupled receptor, the melanocortin receptor (MC2R), resulting in Gs protein activation. This in turn activates adenylate cyclase (AC) leading to cyclic adenosine monophosphate (cAMP) production. Four cAMP molecules bind to the protein kinase A (PKA) regulatory subunits dimer, which allows the release and activation of the 2 catalytic subunits of PKA. The free catalytic subunits will phosphorylate the transcription factor CREB (cAMP response element-binding protein), stimulating the transcription of several cAMP-dependant genes. Phosphodiesterases (PDE) involved in cAMP degradation are negative regulators of this pathway.Here is the list of molecular alterations disrupting cAMP/PKA signaling pathway which have been reported in the different etiologies of adrenal Cushing syndrome (mentioned in italics). 1. Activating mutation of MC2R (PBMAH)2. Activating mutation of GNAS1 (germline mutation in McCune-Albright syndrome and somatic mutation in unilateral cortisol-secreting adenoma)3. Illegitimate G protein–coupled receptors expression (PBMAH)4. Phosphodiesterase (PDE11A and/or PDE8B)- inactivating mutations (PPNAD and PBMAH)5. PRKACA duplication (bilateral,adrenal hyperplasia/micronodular and macronodular forms)6. PRKAR1A-inactivating mutations or deletion (germline mutation and somatic second hit)(PPNAD)7. Activating somatic mutation of PRKACA (unilateral cortisol-secreting adenoma)Apart from cAMP/PKA pathway:8. ARMC5 inactivation (germline mutation and somatic second hit) reducing steroidogenesisand adrenocortical cells apoptosis (PBMAH)
